Reactions of EC class 3.4.19 outside named pathways (BKMS-react)

1. N2-(4-aminobenzoyl)-L-glutamate + H2O = 4-aminobenzoate + L-glutamate
   enzyme: folate gamma-glutamyl hydrolase (EC 3.4.19.9)
   note: natural substrates
   ids: MetaCyc RXN0-5040; BRENDA BR48940
2. glutathione S-bimane + H2O = L-cysteinylglycyl S-bimane + L-glutamate
   enzyme: glutathione gamma-glutamate hydrolase (EC 3.4.19.13)
   note: Hydrolysis of a γ-glutamyl bond.  A lysosomal or secreted, thiol-dependent peptidase, most active at acidic pH. Commonly studied with folylpoly-γ-glutamate as substrate, with which the initial cleavage may release glutamate or poly-γ-glutamate of two or more residues, according to the species of origin of the enzyme. Final products are pteroyl-α-glutamate (folic acid) and free glutamate.  Highly specific for the γ-glutamyl bond, but not for the C-terminal amino acid (leaving group). Action on γ-glutamyl bonds is independent of an N-terminal pteroyl moiety, but it is not known whether an N-terminal γ-Glu residue can be hydrolysed. Type example of peptidase family C26. Formerly EC 3.4.22.12; natural substrates
   ids: MetaCyc RXN-19572; BRENDA BS423627
3. S-(4-nitro-benzyl)glutathione + H2O = S-(4-nitro-benzyl)-L-cysteinylglycine + L-glutamate
   enzyme: glutathione gamma-glutamate hydrolase (EC 3.4.19.13)
   note: natural substrates
   ids: MetaCyc RXN-19607; BRENDA BS424019
4. S-methylglutathione + H2O = S-methyl-L-cysteinylglycine + L-glutamate
   enzyme: glutathione gamma-glutamate hydrolase (EC 3.4.19.13)
   note: natural substrates
   ids: MetaCyc RXN-19608; BRENDA BS424077
5. (E)-1-(glutathion-S-yl)-N-hydroxy-2-(1H-indol-3-yl)ethan-1-imine + H2O = (E)-1-(L-cysteinylglycin-S-yl)-N-hydroxy-2-(1H-indol-3-yl)ethan-1-imine + L-glutamate
   enzyme: glucosinolate gamma-glutamyl hydrolase (EC 3.4.19.16)
   note: natural substrates
   ids: BRENDA BR52188
6. Asp-Leu + H2O = Asp + Leu
   enzyme: beta-aspartyl-peptidase (EC 3.4.19.5)
   note: natural substrates
   ids: SABIO-RK 13274; BRENDA BS358910
7. Ubiquitin C-terminal thiolester + H2O <=> Ubiquitin + Thiol
   enzyme: ubiquitinyl hydrolase 1 (EC 3.4.19.12)
   note: natural substrates, protein
   ids: KEGG R02418
8. (E)-1-(Glutathione-S-yl)-omega-(methylthio)alkylhydroximate + H2O <=> (E)-1-(L-Cysteinylglycine-S-yl)-N-hydroxy-omega-(methylsulfanyl)alkane-1-imine + L-Glutamate
   enzyme: glucosinolate gamma-glutamyl hydrolase (EC 3.4.19.16)
   note: natural substrates, generic
   ids: 
9. N-acetylmuramoyl-L-ala-D-glu-(L)-meso-diaminopimelate -(L)-D-ala + H2O = N-acetylmuramoyl-L-ala-D-glu + meso-diaminopimeloyl-alanine
   enzyme: gamma-D-glutamyl-meso-diaminopimelate peptidase (EC 3.4.19.11)
   note: natural substrates
   ids: MetaCyc 3.4.19.11-RXN
10. [protein]-N6-monoubiquitinyl-L-lysine + H2O = [protein]-L-lysine + [ubiquitin] C-terminal glycine
   enzyme: ubiquitinyl hydrolase 1 (EC 3.4.19.12)
   note: natural substrates, protein
   ids: MetaCyc 3.4.19.12-RXN
11. [peptide] with N-terminal beta aspartate + H2O = L-aspartate + peptide
   enzyme: beta-aspartyl-peptidase (EC 3.4.19.5)
   note: natural substrates, generic, protein
   ids: MetaCyc 3.4.19.5-RXN
12. protein with an N-terminal N-formylmethionine + H2O = N-formyl-L-methionine + peptide
   enzyme: N-Formylmethionyl-peptidase (EC 3.4.19.7)
   note: natural substrates, generic, protein
   ids: MetaCyc 3.4.19.7-RXN
13. N-acylated peptide + H2O = N-acylated amino acid + peptide
   enzyme: acylaminoacyl-peptidase (EC 3.4.19.1)
   note: natural substrates, generic
   ids: MetaCyc ACYLAMINOACYL-PEPTIDASE-RXN
14. [protein] C-terminal glycinamide + H2O = [protein] C-terminal amino acid + glycinamide
   enzyme: peptidyl-glycinamidase (EC 3.4.19.2)
   note: natural substrates, generic, protein
   ids: MetaCyc PEPTIDYL-GLYCINAMIDASE-RXN
15. N6-SAMP-[protein]-L-lysine + H2O = [protein]-L-lysine + [SAMP] C-terminal glycine
   enzyme: desampylase (EC 3.4.19.15)
   note: natural substrates, protein
   ids: MetaCyc RXN-16315
16. (Z)-1-(glutathion-S-yl)-N-hydroxy-omega-(methylsulfanyl)alkan-1-imine + H2O = (Z)-1-(L-cysteinylglycin-S-yl)-N-hydroxy-omega-(methylsulfanyl)alkan-1-imine + L-glutamate
   enzyme: glucosinolate gamma-glutamyl hydrolase (EC 3.4.19.16)
   note: natural substrates, generic
   ids: MetaCyc RXN-18176
17. thyrotropin releasing hormone + H2O = 5-oxo-L-proline + L-histidyl-L-prolylamide
   enzyme: pyroglutamyl-peptidase II (EC 3.4.19.6)
   note: natural substrates
   ids: MetaCyc RXN-19147
18. pyroglutamyl-histidyl-L-aminoacyl-glycine tetrapeptide + H2O = histidyl-L-aminoacyl-glycine tripeptide + 5-oxo-L-proline
   enzyme: pyroglutamyl-peptidase II (EC 3.4.19.6)
   note: natural substrates, generic
   ids: MetaCyc RXN-19148
19. pyroglutamyl-histidyl-L-amino acid tripeptide + H2O = 5-oxo-L-proline + dipeptide with an N-terminal L-histidine
   enzyme: pyroglutamyl-peptidase II (EC 3.4.19.6)
   note: natural substrates, generic, protein
   ids: MetaCyc RXN-19149
20. indol-3-ylmethylisothiocyanate-glutathione + H2O = S-(indol-3-ylmethylisothiocyanyl)-L-cysteinylglycine + L-glutamate
   enzyme: glutathione gamma-glutamate hydrolase (EC 3.4.19.13)
   note: Hydrolysis of a γ-glutamyl bond.  A lysosomal or secreted, thiol-dependent peptidase, most active at acidic pH. Commonly studied with folylpoly-γ-glutamate as substrate, with which the initial cleavage may release glutamate or poly-γ-glutamate of two or more residues, according to the species of origin of the enzyme. Final products are pteroyl-α-glutamate (folic acid) and free glutamate.  Highly specific for the γ-glutamyl bond, but not for the C-terminal amino acid (leaving group). Action on γ-glutamyl bonds is independent of an N-terminal pteroyl moiety, but it is not known whether an N-terminal γ-Glu residue can be hydrolysed. Type example of peptidase family C26. Formerly EC 3.4.22.12; natural substrates
   ids: MetaCyc RXN-19578
21. methylmercury-S-glutatione + H2O = S-(methylmercury)-L-cysteinylglycine + L-glutamate
   enzyme: glutathione gamma-glutamate hydrolase (EC 3.4.19.13)
   note: natural substrates
   ids: MetaCyc RXN-19602
22. 3-(glutathion-S-yl)-hexan-1-ol + H2O = S-(1-hydroxyhexan-3-yl)-L-cysteinylglycine + L-glutamate
   enzyme: glutathione gamma-glutamate hydrolase (EC 3.4.19.13)
   note: natural substrates
   ids: MetaCyc RXN-19627
23. 4-(N-(S-glutathionylacetyl)amino) phenylarsonous acid + H2O = 4-(N-(S-cysteinylglycylacetyl)amino) phenylarsonous acid + L-glutamate
   enzyme: glutathione gamma-glutamate hydrolase (EC 3.4.19.13)
   note: natural substrates
   ids: MetaCyc RXN-22398
24. beta-aspartyl dipeptide + H2O = L-aspartate + proteinogenic amino acid
   enzyme: beta-aspartyl-peptidase (EC 3.4.19.5)
   note: natural substrates, generic, protein
   ids: MetaCyc RXN0-3241
25. an (E)-1-(glutathion-S-yl)-N-hydroxy-omega-(methylsulfanyl)alkan-1-imine + H2O = an (E)-1-(L-cysteinylglycin-S-yl)-N-hydroxy-omega-(methylsulfanyl)alkan-1-imine + L-glutamate
   enzyme: glucosinolate gamma-glutamyl hydrolase (EC 3.4.19.16)
   note: natural substrates
   ids: BRENDA BR52187
26. (S,S)-gamma-glutamyl-(cis-S-1-propenyl)-thioglycine + H2O = (S)-(cis-S-1-propenyl)thioglycine + L-glutamate
   enzyme: glutathione gamma-glutamate hydrolase (EC 3.4.19.13)
   note: natural substrates
   ids: BRENDA BS454138
27. tetrahydropteroyl-(gamma-glutamyl)n + (n-1) H2O = 5,6,7,8-tetrahydrofolate + (n-1) L-glutamate
   enzyme: folate gamma-glutamyl hydrolase (EC 3.4.19.9)
   note: natural substrates, generic
   ids: BRENDA BR48232
28. polyubiquitin + H2O = ubiquitin
   enzyme: ubiquitinyl hydrolase 1 (EC 3.4.19.12)
   note: natural substrates
   ids: BRENDA BS360706
29. ubiquitin-protein + H2O = ubiquitin + protein
   enzyme: ubiquitinyl hydrolase 1 (EC 3.4.19.12)
   note: natural substrates, protein
   ids: BRENDA BS360717
30. N-Formyl-Met-Leu-Phe + H2O = N-Formyl-Met + Leu-Phe
   enzyme: N-Formylmethionyl-peptidase (EC 3.4.19.7)
   note: natural substrates
   ids: BRENDA BS15158
31. ubiquitin-CEP52 + H2O = ubiquitin + CEP52
   enzyme: ubiquitinyl hydrolase 1 (EC 3.4.19.12)
   note: natural substrates
   ids: BRENDA BS411047
32. ubiquitin-CEP80 + H2O = ubiquitin + CEP80
   enzyme: ubiquitinyl hydrolase 1 (EC 3.4.19.12)
   note: natural substrates
   ids: BRENDA BS411048
33. polyglutamyl-folate + H2O = monoglutamyl folate + glutamate
   enzyme: folate gamma-glutamyl hydrolase (EC 3.4.19.9)
   note: natural substrates, polymer
   ids: BRENDA BS394038
34. N6-SAMP1-[molybdopterin synthase MoaE]-L-lysine + H2O = SAMP1 + [molybdopterin synthase MoaE]-L-lysine
   enzyme: desampylase (EC 3.4.19.15)
   note: natural substrates, protein
   ids: BRENDA BS429318
35. an N6-[small archaeal modifier protein]-[protein]-L-lysine + H2O = a [protein]-L-lysine + a small archaeal modifier protein
   enzyme: desampylase (EC 3.4.19.15)
   note: natural substrates, generic
   ids: BRENDA BR51240
36. ubiquitinyl-Smad2 + H2O = ubiquitin + Smad2
   enzyme: ubiquitinyl hydrolase 1 (EC 3.4.19.12)
   note: natural substrates
   ids: BRENDA BS449006
37. ubiquitinyl-Smad3 + H2O = ubiquitin + Smad3
   enzyme: ubiquitinyl hydrolase 1 (EC 3.4.19.12)
   note: natural substrates
   ids: BRENDA BS449007
38. pyroglutamyl-peptide + H2O = pyroglutamate + peptide
   enzyme: pyroglutamyl-peptidase I (EC 3.4.19.3)
   note: natural substrates, generic
   ids: BRENDA BS370664